Folic Acid (part 39 of 43)
Mus musculus, Comparative Toxicogenomics Database, MeSH D005492

- [Methionine deficiency co-treated with Choline deficiency co-treated with Folic Acid deficiency] results in increased expression of TNFRSF19 mRNA (PMID 20938992)
- [Methionine deficiency co-treated with Choline deficiency co-treated with Folic Acid deficiency] results in increased methylation of TNFRSF19 gene (PMID 20938992)
- [1,2-Dimethylhydrazine co-treated with Folic Acid] results in decreased expression of TNFRSF1A mRNA (PMID 22206623)
- [1,2-Dimethylhydrazine co-treated with Folic Acid] results in decreased expression of TNFRSF21 mRNA (PMID 22206623)
- [Methionine deficiency co-treated with Choline deficiency co-treated with Folic Acid deficiency] results in increased expression of TNFRSF21 mRNA (PMID 20938992)
- [1,2-Dimethylhydrazine co-treated with Folic Acid] results in increased expression of TNFRSF25 mRNA (PMID 22206623)
- [Methionine deficiency co-treated with Choline deficiency co-treated with Folic Acid deficiency] results in decreased methylation of TNFRSF25 gene (PMID 20938992)
- [Methionine deficiency co-treated with Choline deficiency co-treated with Folic Acid deficiency] results in increased expression of TNFRSF26 mRNA (PMID 20938992)
- nilotinib inhibits the reaction [Folic Acid results in increased expression of TNFSF12 protein] (PMID 31593741)
- [Methionine deficiency co-treated with Choline deficiency co-treated with Folic Acid deficiency] results in increased expression of TNFSF13 mRNA (PMID 20938992)
- [1,2-Dimethylhydrazine co-treated with Folic Acid] results in decreased expression of TNFSFM13 mRNA (PMID 22206623)
- [Methionine deficiency co-treated with Choline deficiency co-treated with Folic Acid deficiency] results in decreased methylation of TNIP1 gene (PMID 20938992)
- [Methionine deficiency co-treated with Choline deficiency co-treated with Folic Acid deficiency] results in decreased methylation of TNIP2 gene (PMID 20938992)
- Folic Acid inhibits the reaction [1,2-Dimethylhydrazine results in increased expression of TNK1 mRNA] (PMID 22206623)
- [Methionine deficiency co-treated with Choline deficiency co-treated with Folic Acid deficiency] results in increased expression of TNK1 mRNA (PMID 20938992)
- [Methionine deficiency co-treated with Choline deficiency co-treated with Folic Acid deficiency] results in decreased expression of TNK2 mRNA (PMID 20938992)
- [Methionine deficiency co-treated with Choline deficiency co-treated with Folic Acid deficiency] results in decreased expression of TNKS1BP1 mRNA (PMID 20938992)
- [Methionine deficiency co-treated with Choline deficiency co-treated with Folic Acid deficiency] results in decreased expression of TNNC1 mRNA (PMID 20938992)
- [Methionine deficiency co-treated with Choline deficiency co-treated with Folic Acid deficiency] results in increased expression of TNNI2 mRNA (PMID 20938992)
- [Methionine deficiency co-treated with Choline deficiency co-treated with Folic Acid deficiency] results in increased expression of TNNT2 mRNA (PMID 20938992)
- [1,2-Dimethylhydrazine co-treated with Folic Acid] results in decreased expression of TNPO1 mRNA (PMID 22206623)
- [1,2-Dimethylhydrazine co-treated with Folic Acid] results in increased expression of TNPO3 mRNA (PMID 22206623)
- [Methionine deficiency co-treated with Choline deficiency co-treated with Folic Acid deficiency] results in decreased methylation of TNRC6A gene (PMID 20938992)
- [1,2-Dimethylhydrazine co-treated with Folic Acid] results in increased expression of TNS1 mRNA (PMID 22206623)
- [Methionine deficiency co-treated with Choline deficiency co-treated with Folic Acid deficiency] results in decreased methylation of TOE1 gene (PMID 20938992)
- [1,2-Dimethylhydrazine co-treated with Folic Acid] results in decreased expression of TOM1L1 mRNA (PMID 22206623)
- [1,2-Dimethylhydrazine co-treated with Folic Acid] results in decreased expression of TOMM20 mRNA (PMID 22206623)
- [Methionine deficiency co-treated with Choline deficiency co-treated with Folic Acid deficiency] results in increased expression of TOMM20 mRNA (PMID 20938992)
- [1,2-Dimethylhydrazine co-treated with Folic Acid] results in increased expression of TOMM34 mRNA (PMID 22206623)
- [Methionine deficiency co-treated with Choline deficiency co-treated with Folic Acid deficiency] results in increased methylation of TOMM40 gene (PMID 20938992)
- [1,2-Dimethylhydrazine co-treated with Folic Acid] results in decreased expression of TOMM40L mRNA (PMID 22206623)
- [1,2-Dimethylhydrazine co-treated with Folic Acid] results in decreased expression of TOMM7 mRNA (PMID 22206623)
- [1,2-Dimethylhydrazine co-treated with Folic Acid] results in decreased expression of TOMM70A mRNA (PMID 22206623)
- [1,2-Dimethylhydrazine co-treated with Folic Acid] results in decreased expression of TONSL mRNA (PMID 22206623)
- [Methionine deficiency co-treated with Choline deficiency co-treated with Folic Acid deficiency] results in decreased methylation of TOP1 gene (PMID 20938992)
- [1,2-Dimethylhydrazine co-treated with Folic Acid] results in decreased expression of TOP1MT mRNA (PMID 22206623)
- [1,2-Dimethylhydrazine co-treated with Folic Acid] results in decreased expression of TOP2B mRNA (PMID 22206623)
- [1,2-Dimethylhydrazine co-treated with Folic Acid] results in decreased expression of TOP3B mRNA (PMID 22206623)
- [1,2-Dimethylhydrazine co-treated with Folic Acid] results in decreased expression of TOPBP1 mRNA (PMID 22206623)
- [1,2-Dimethylhydrazine co-treated with Folic Acid] results in decreased expression of TOR1A mRNA (PMID 22206623)
- [1,2-Dimethylhydrazine co-treated with Folic Acid] results in decreased expression of TOR1AIP1 mRNA (PMID 22206623)
- [Methionine deficiency co-treated with Choline deficiency co-treated with Folic Acid deficiency] results in increased methylation of and results in decreased expression of TOR1AIP1 (PMID 20938992)
- [Methionine deficiency co-treated with Choline deficiency co-treated with Folic Acid deficiency] results in increased methylation of TOR1AIP1 gene (PMID 20938992)
- [1,2-Dimethylhydrazine co-treated with Folic Acid] results in decreased expression of TOR3A mRNA (PMID 22206623)
- Folic Acid inhibits the reaction [1,2-Dimethylhydrazine results in decreased expression of TOX mRNA] (PMID 22206623)
- [Methionine deficiency co-treated with Choline deficiency co-treated with Folic Acid deficiency] results in increased expression of TOX mRNA (PMID 20938992)
- [Methionine deficiency co-treated with Choline deficiency co-treated with Folic Acid deficiency] results in increased expression of TOX3 mRNA (PMID 20938992)
- Folic Acid inhibits the reaction [1,2-Dimethylhydrazine results in decreased expression of TPCN1 mRNA] (PMID 22206623)
- [Methionine deficiency co-treated with Choline deficiency co-treated with Folic Acid deficiency] results in increased expression of TPCN2 mRNA (PMID 20938992)
- [1,2-Dimethylhydrazine co-treated with Folic Acid] results in decreased expression of TPD52 mRNA (PMID 22206623)
- [Methionine deficiency co-treated with Choline deficiency co-treated with Folic Acid deficiency] results in increased expression of TPD52 mRNA (PMID 20938992)
- [Methionine deficiency co-treated with Choline deficiency co-treated with Folic Acid deficiency] results in increased methylation of TPD52L1 gene (PMID 20938992)
- [1,2-Dimethylhydrazine co-treated with Folic Acid] results in decreased expression of TPD52L2 mRNA (PMID 22206623)
- [1,2-Dimethylhydrazine co-treated with Folic Acid] results in decreased expression of TPGS2 mRNA (PMID 22206623)
- [1,2-Dimethylhydrazine co-treated with Folic Acid] results in decreased expression of TPI1 mRNA (PMID 22206623)
- [1,2-Dimethylhydrazine co-treated with Folic Acid] results in increased expression of TPM1 mRNA (PMID 22206623)
- [Methionine deficiency co-treated with Choline deficiency co-treated with Folic Acid deficiency] results in increased expression of TPM1 mRNA (PMID 20938992)
- Folic Acid inhibits the reaction [1,2-Dimethylhydrazine results in increased expression of TPM3 mRNA] (PMID 22206623)
- [1,2-Dimethylhydrazine co-treated with Folic Acid] results in decreased expression of TPM4 mRNA (PMID 22206623)
- [Methionine deficiency co-treated with Choline deficiency co-treated with Folic Acid deficiency] results in decreased methylation of and results in increased expression of TPM4 (PMID 20938992)
- [Methionine deficiency co-treated with Choline deficiency co-treated with Folic Acid deficiency] results in decreased methylation of TPM4 gene (PMID 20938992)
- [Methionine deficiency co-treated with Choline deficiency co-treated with Folic Acid deficiency] results in increased expression of TPM4 mRNA (PMID 20938992)
- [1,2-Dimethylhydrazine co-treated with Folic Acid] results in decreased expression of TPMT mRNA (PMID 22206623)
- [1,2-Dimethylhydrazine co-treated with Folic Acid] results in decreased expression of TPP1 mRNA (PMID 22206623)
- [1,2-Dimethylhydrazine co-treated with Folic Acid] results in decreased expression of TPP2 mRNA (PMID 22206623)
- [Methionine deficiency co-treated with Choline deficiency co-treated with Folic Acid deficiency] results in increased methylation of TPP2 gene (PMID 20938992)
- [1,2-Dimethylhydrazine co-treated with Folic Acid] results in decreased expression of TPRA1 mRNA (PMID 22206623)
- Folic Acid inhibits the reaction [1,2-Dimethylhydrazine results in decreased expression of TPRG1L mRNA] (PMID 22206623)
- [Methionine deficiency co-treated with Choline deficiency co-treated with Folic Acid deficiency] results in decreased methylation of TPRG1L gene (PMID 20938992)
- [1,2-Dimethylhydrazine co-treated with Folic Acid] results in decreased expression of TPRN mRNA (PMID 22206623)
- [Methionine deficiency co-treated with Choline deficiency co-treated with Folic Acid deficiency] results in decreased methylation of TPST1 gene (PMID 20938992)
- [1,2-Dimethylhydrazine co-treated with Folic Acid] results in decreased expression of TPST2 mRNA (PMID 22206623)
- [1,2-Dimethylhydrazine co-treated with Folic Acid] results in increased expression of TPT1 mRNA (PMID 22206623)
- [Methionine deficiency co-treated with Choline deficiency co-treated with Folic Acid deficiency] results in decreased methylation of TPT1 gene (PMID 20938992)
- [Methionine deficiency co-treated with Choline deficiency co-treated with Folic Acid deficiency] results in increased expression of TPX2 mRNA (PMID 20938992)
- [1,2-Dimethylhydrazine co-treated with Folic Acid] results in increased expression of TRA2A mRNA (PMID 22206623)
- [Methionine deficiency co-treated with Choline deficiency co-treated with Folic Acid deficiency] results in increased methylation of TRA2B gene (PMID 20938992)
- Folic Acid inhibits the reaction [1,2-Dimethylhydrazine results in increased expression of TRABD mRNA] (PMID 22206623)
- [1,2-Dimethylhydrazine co-treated with Folic Acid] results in decreased expression of TRADD mRNA (PMID 22206623)
- [1,2-Dimethylhydrazine co-treated with Folic Acid] results in decreased expression of TRAF2 mRNA (PMID 22206623)
- [1,2-Dimethylhydrazine co-treated with Folic Acid] results in decreased expression of TRAF3 mRNA (PMID 22206623)
- [1,2-Dimethylhydrazine co-treated with Folic Acid] results in increased expression of TRAF5 mRNA (PMID 22206623)
- [1,2-Dimethylhydrazine co-treated with Folic Acid] results in increased expression of TRAF7 mRNA (PMID 22206623)
- [Methionine deficiency co-treated with Choline deficiency co-treated with Folic Acid deficiency] results in increased expression of TRAIP mRNA (PMID 20938992)
- [Methionine deficiency co-treated with Choline deficiency co-treated with Folic Acid deficiency] results in decreased expression of TRAK1 mRNA (PMID 20938992)
- [Methionine deficiency co-treated with Choline deficiency co-treated with Folic Acid deficiency] results in increased methylation of TRAM2 gene (PMID 20938992)
- Folic Acid inhibits the reaction [1,2-Dimethylhydrazine results in increased expression of TRAP1 mRNA] (PMID 22206623)
- [Methionine deficiency co-treated with Choline deficiency co-treated with Folic Acid deficiency] results in decreased expression of TRAP1 mRNA (PMID 20938992)
- [1,2-Dimethylhydrazine co-treated with Folic Acid] results in decreased expression of TRAPPC1 mRNA (PMID 22206623)
- [1,2-Dimethylhydrazine co-treated with Folic Acid] results in decreased expression of TRAPPC2L mRNA (PMID 22206623)
- Folic Acid inhibits the reaction [1,2-Dimethylhydrazine results in increased expression of TRAPPC3 mRNA] (PMID 22206623)
- [1,2-Dimethylhydrazine co-treated with Folic Acid] results in decreased expression of TRAPPC4 mRNA (PMID 22206623)
- [1,2-Dimethylhydrazine co-treated with Folic Acid] results in decreased expression of TRAPPC5 mRNA (PMID 22206623)
- [1,2-Dimethylhydrazine co-treated with Folic Acid] results in decreased expression of TRAPPC9 mRNA (PMID 22206623)
- [Methionine deficiency co-treated with Choline deficiency co-treated with Folic Acid deficiency] results in increased expression of TRDMT1 mRNA (PMID 20938992)
- [Choline deficiency co-treated with Folic Acid deficiency co-treated with Methionine deficiency] results in increased expression of TREH mRNA (PMID 29127188)
- [Methionine deficiency co-treated with Choline deficiency co-treated with Folic Acid deficiency] results in increased expression of TREH mRNA (PMID 20938992)
- [Methionine deficiency co-treated with Choline deficiency co-treated with Folic Acid deficiency] results in increased expression of TREM1 mRNA (PMID 20938992)
- [Methionine deficiency co-treated with Choline deficiency co-treated with Folic Acid deficiency] results in increased expression of TREM2 mRNA (PMID 20938992)
- [Methionine deficiency co-treated with Choline deficiency co-treated with Folic Acid deficiency] results in increased expression of TREML4 mRNA (PMID 20938992)
- [Methionine deficiency co-treated with Choline deficiency co-treated with Folic Acid deficiency] results in increased expression of TRERF1 mRNA (PMID 20938992)
- [1,2-Dimethylhydrazine co-treated with Folic Acid] results in increased expression of TREX1 mRNA (PMID 22206623)
- [Methionine deficiency co-treated with Choline deficiency co-treated with Folic Acid deficiency] results in increased methylation of TRHDE gene (PMID 20938992)
- [1,2-Dimethylhydrazine co-treated with Folic Acid] results in decreased expression of TRIAP1 mRNA (PMID 22206623)
- [Methionine deficiency co-treated with Choline deficiency co-treated with Folic Acid deficiency] results in increased methylation of TRIAP1 gene (PMID 20938992)
- [1,2-Dimethylhydrazine co-treated with Folic Acid] results in decreased expression of TRIB1 mRNA (PMID 22206623)
- [Methionine deficiency co-treated with Choline deficiency co-treated with Folic Acid deficiency] results in decreased expression of TRIB1 mRNA (PMID 20938992)
- [Choline deficiency co-treated with Folic Acid deficiency co-treated with Methionine deficiency] results in increased expression of TRIB3 mRNA (PMID 29127188)
- [Methionine deficiency co-treated with Choline deficiency co-treated with Folic Acid deficiency] results in decreased methylation of TRIM11 gene (PMID 20938992)
- [Methionine deficiency co-treated with Choline deficiency co-treated with Folic Acid deficiency] results in increased expression of TRIM13 mRNA (PMID 20938992)
- [Methionine deficiency co-treated with Choline deficiency co-treated with Folic Acid deficiency] results in increased expression of TRIM16 mRNA (PMID 20938992)
- [1,2-Dimethylhydrazine co-treated with Folic Acid] results in decreased expression of TRIM24 mRNA (PMID 22206623)
- [Methionine deficiency co-treated with Choline deficiency co-treated with Folic Acid deficiency] results in increased expression of TRIM24 mRNA (PMID 20938992)
- Folic Acid inhibits the reaction [1,2-Dimethylhydrazine results in decreased expression of TRIM25 mRNA] (PMID 22206623)
- Folic Acid inhibits the reaction [1,2-Dimethylhydrazine results in decreased expression of TRIM26 mRNA] (PMID 22206623)
- [Methionine deficiency co-treated with Choline deficiency co-treated with Folic Acid deficiency] results in increased expression of TRIM27 mRNA (PMID 20938992)
- Folic Acid inhibits the reaction [1,2-Dimethylhydrazine results in increased expression of TRIM28 mRNA] (PMID 22206623)
- [Methionine deficiency co-treated with Choline deficiency co-treated with Folic Acid deficiency] results in increased expression of TRIM29 mRNA (PMID 20938992)
- [1,2-Dimethylhydrazine co-treated with Folic Acid] results in decreased expression of TRIM3 mRNA (PMID 22206623)
- [1,2-Dimethylhydrazine co-treated with Folic Acid] results in decreased expression of TRIM31 mRNA (PMID 22206623)
- [1,2-Dimethylhydrazine co-treated with Folic Acid] results in increased expression of TRIM32 mRNA (PMID 22206623)
- [Methionine deficiency co-treated with Choline deficiency co-treated with Folic Acid deficiency] results in increased expression of TRIM35 mRNA (PMID 20938992)
- [Methionine deficiency co-treated with Choline deficiency co-treated with Folic Acid deficiency] results in increased expression of TRIM36 mRNA (PMID 20938992)
- [Methionine deficiency co-treated with Choline deficiency co-treated with Folic Acid deficiency] results in decreased methylation of TRIM41 gene (PMID 20938992)
- [1,2-Dimethylhydrazine co-treated with Folic Acid] results in increased expression of TRIM44 mRNA (PMID 22206623)
- [Methionine deficiency co-treated with Choline deficiency co-treated with Folic Acid deficiency] results in decreased methylation of TRIM45 gene (PMID 20938992)
- [Methionine deficiency co-treated with Choline deficiency co-treated with Folic Acid deficiency] results in increased expression of TRIM6 mRNA (PMID 20938992)
- [1,2-Dimethylhydrazine co-treated with Folic Acid] results in decreased expression of TRIM68 mRNA (PMID 22206623)
- [Methionine deficiency co-treated with Choline deficiency co-treated with Folic Acid deficiency] results in decreased methylation of TRIM71 gene (PMID 20938992)
- [1,2-Dimethylhydrazine co-treated with Folic Acid] results in decreased expression of TRIO mRNA (PMID 22206623)
- [Methionine deficiency co-treated with Choline deficiency co-treated with Folic Acid deficiency] results in increased methylation of TRIO gene (PMID 20938992)
- [1,2-Dimethylhydrazine co-treated with Folic Acid] results in increased expression of TRIP10 mRNA (PMID 22206623)
- [1,2-Dimethylhydrazine co-treated with Folic Acid] results in decreased expression of TRIP12 mRNA (PMID 22206623)
- [Methionine deficiency co-treated with Choline deficiency co-treated with Folic Acid deficiency] results in decreased methylation of TRIP12 gene (PMID 20938992)
- [1,2-Dimethylhydrazine co-treated with Folic Acid] results in decreased expression of TRIQK mRNA (PMID 22206623)
- [1,2-Dimethylhydrazine co-treated with Folic Acid] results in decreased expression of TRIR mRNA (PMID 22206623)
- [1,2-Dimethylhydrazine co-treated with Folic Acid] results in decreased expression of TRMT1 mRNA (PMID 22206623)
- [Methionine deficiency co-treated with Choline deficiency co-treated with Folic Acid deficiency] results in increased methylation of TRMT1 gene (PMID 20938992)
- [Methionine deficiency co-treated with Choline deficiency co-treated with Folic Acid deficiency] results in increased methylation of TRMT12 gene (PMID 20938992)
- [1,2-Dimethylhydrazine co-treated with Folic Acid] results in decreased expression of TRMT2A mRNA (PMID 22206623)
- [Methionine deficiency co-treated with Choline deficiency co-treated with Folic Acid deficiency] results in increased methylation of TRMT2A gene (PMID 20938992)
- [Methionine deficiency co-treated with Choline deficiency co-treated with Folic Acid deficiency] results in decreased methylation of TRMT5 gene (PMID 20938992)
- [1,2-Dimethylhydrazine co-treated with Folic Acid] results in decreased expression of TRNAU1AP mRNA (PMID 22206623)
- [Methionine deficiency co-treated with Choline deficiency co-treated with Folic Acid deficiency] results in increased expression of TRO mRNA (PMID 20938992)
- [Folic Acid co-treated with Sodium Bicarbonate] results in increased expression of and affects the localization of TRP53 protein (PMID 25559736)
- [Folic Acid co-treated with Sodium Bicarbonate] results in increased expression of TRP53 mRNA (PMID 25559736)
- Folic Acid deficiency affects the expression of and affects the phosphorylation of TRP53 protein (PMID 28471487)
- Folic Acid inhibits the reaction [sodium arsenite results in increased phosphorylation of and affects the localization of TRP53 protein] (PMID 39720976)
- Folic Acid inhibits the reaction [Valproic Acid results in increased expression of TRP53 protein] (PMID 16112698)
- pyrrolidine dithiocarbamic acid inhibits the reaction [[Folic Acid co-treated with Sodium Bicarbonate] results in increased expression of and affects the localization of TRP53 protein] (PMID 25559736)
- pyrrolidine dithiocarbamic acid inhibits the reaction [[Folic Acid co-treated with Sodium Bicarbonate] results in increased expression of TRP53 mRNA] (PMID 25559736)
- Folic Acid inhibits the reaction [1,2-Dimethylhydrazine results in increased expression of TRP53I11 mRNA] (PMID 22206623)
- [Methionine deficiency co-treated with Choline deficiency co-treated with Folic Acid deficiency] results in decreased methylation of TRP53I11 gene (PMID 20938992)
- [1,2-Dimethylhydrazine co-treated with Folic Acid] results in decreased expression of TRP53INP1 mRNA (PMID 22206623)
- [1,2-Dimethylhydrazine co-treated with Folic Acid] results in decreased expression of TRP53INP2 mRNA (PMID 22206623)
- [Methionine deficiency co-treated with Choline deficiency co-treated with Folic Acid deficiency] results in decreased methylation of TRPC4AP gene (PMID 20938992)
- [Choline deficiency co-treated with Folic Acid deficiency co-treated with Methionine deficiency] results in increased expression of TRPM4 mRNA (PMID 29127188)
- [Methionine deficiency co-treated with Choline deficiency co-treated with Folic Acid deficiency] results in increased expression of TRPM4 mRNA (PMID 20938992)
- [Doxorubicin co-treated with Folic Acid] results in increased expression of TRPS1 mRNA (PMID 28608983)
- [Methionine deficiency co-treated with Choline deficiency co-treated with Folic Acid deficiency] results in increased expression of TRPS1 mRNA (PMID 20938992)
- [1,2-Dimethylhydrazine co-treated with Folic Acid] results in increased expression of TRPV2 mRNA (PMID 22206623)
- [Methionine deficiency co-treated with Choline deficiency co-treated with Folic Acid deficiency] results in increased expression of TRPV2 mRNA (PMID 20938992)
- [Methionine deficiency co-treated with Choline deficiency co-treated with Folic Acid deficiency] results in increased expression of TRPV4 mRNA (PMID 20938992)
- [1,2-Dimethylhydrazine co-treated with Folic Acid] results in decreased expression of TRUB2 mRNA (PMID 22206623)
- [1,2-Dimethylhydrazine co-treated with Folic Acid] results in increased expression of TSACC mRNA (PMID 22206623)
- [1,2-Dimethylhydrazine co-treated with Folic Acid] results in increased expression of TSC1 mRNA (PMID 22206623)
- [1,2-Dimethylhydrazine co-treated with Folic Acid] results in decreased expression of TSC22D1 mRNA (PMID 22206623)
- [Methionine deficiency co-treated with Choline deficiency co-treated with Folic Acid deficiency] results in increased methylation of TSC22D1 gene (PMID 20938992)
- Folic Acid inhibits the reaction [1,2-Dimethylhydrazine results in increased expression of TSC22D4 mRNA] (PMID 22206623)
- Folic Acid inhibits the reaction [1,2-Dimethylhydrazine results in increased expression of TSEN15 mRNA] (PMID 22206623)
- [1,2-Dimethylhydrazine co-treated with Folic Acid] results in decreased expression of TSEN2 mRNA (PMID 22206623)
- [1,2-Dimethylhydrazine co-treated with Folic Acid] results in decreased expression of TSEN54 mRNA (PMID 22206623)
- Folic Acid inhibits the reaction [1,2-Dimethylhydrazine results in increased expression of TSFM mRNA] (PMID 22206623)
- [1,2-Dimethylhydrazine co-treated with Folic Acid] results in decreased expression of TSG101 mRNA (PMID 22206623)
- [Methionine deficiency co-treated with Choline deficiency co-treated with Folic Acid deficiency] results in increased methylation of TSGA10 gene (PMID 20938992)
- [Methionine deficiency co-treated with Choline deficiency co-treated with Folic Acid deficiency] results in decreased expression of TSHZ1 mRNA (PMID 20938992)
- [Methionine deficiency co-treated with Choline deficiency co-treated with Folic Acid deficiency] results in increased expression of TSHZ3 mRNA (PMID 20938992)
- [Methionine deficiency co-treated with Choline deficiency co-treated with Folic Acid deficiency] results in increased methylation of TSHZ3 gene (PMID 20938992)
- [1,2-Dimethylhydrazine co-treated with Folic Acid] results in increased expression of TSKS mRNA (PMID 22206623)
- [1,2-Dimethylhydrazine co-treated with Folic Acid] results in decreased expression of TSN mRNA (PMID 22206623)
- [1,2-Dimethylhydrazine co-treated with Folic Acid] results in increased expression of TSNAX mRNA (PMID 22206623)
- [Methionine deficiency co-treated with Choline deficiency co-treated with Folic Acid deficiency] results in increased methylation of TSNAX gene (PMID 20938992)
- [1,2-Dimethylhydrazine co-treated with Folic Acid] results in decreased expression of TSPAN12 mRNA (PMID 22206623)
- [1,2-Dimethylhydrazine co-treated with Folic Acid] results in decreased expression of TSPAN13 mRNA (PMID 22206623)
- [Methionine deficiency co-treated with Choline deficiency co-treated with Folic Acid deficiency] results in increased expression of TSPAN13 mRNA (PMID 20938992)
- [1,2-Dimethylhydrazine co-treated with Folic Acid] results in decreased expression of TSPAN14 mRNA (PMID 22206623)
- [Methionine deficiency co-treated with Choline deficiency co-treated with Folic Acid deficiency] results in decreased methylation of TSPAN14 gene (PMID 20938992)
- [1,2-Dimethylhydrazine co-treated with Folic Acid] results in decreased expression of TSPAN17 mRNA (PMID 22206623)
- [Methionine deficiency co-treated with Choline deficiency co-treated with Folic Acid deficiency] results in increased methylation of TSPAN17 gene (PMID 20938992)
- Folic Acid inhibits the reaction [1,2-Dimethylhydrazine results in decreased expression of TSPAN3 mRNA] (PMID 22206623)
- [Methionine deficiency co-treated with Choline deficiency co-treated with Folic Acid deficiency] results in increased expression of TSPAN3 mRNA (PMID 20938992)
- [1,2-Dimethylhydrazine co-treated with Folic Acid] results in decreased expression of TSPAN31 mRNA (PMID 22206623)
- [Methionine deficiency co-treated with Choline deficiency co-treated with Folic Acid deficiency] results in increased expression of TSPAN32 mRNA (PMID 20938992)
- [Methionine deficiency co-treated with Choline deficiency co-treated with Folic Acid deficiency] results in decreased methylation of and results in increased expression of TSPAN5 (PMID 20938992)
- [Methionine deficiency co-treated with Choline deficiency co-treated with Folic Acid deficiency] results in decreased methylation of TSPAN5 gene (PMID 20938992)
- [Methionine deficiency co-treated with Choline deficiency co-treated with Folic Acid deficiency] results in increased expression of TSPAN5 mRNA (PMID 20938992)
- [1,2-Dimethylhydrazine co-treated with Folic Acid] results in decreased expression of TSPAN6 mRNA (PMID 22206623)
- [Methionine deficiency co-treated with Choline deficiency co-treated with Folic Acid deficiency] results in increased expression of TSPAN6 mRNA (PMID 20938992)
- [1,2-Dimethylhydrazine co-treated with Folic Acid] results in decreased expression of TSPAN7 mRNA (PMID 22206623)
- [1,2-Dimethylhydrazine co-treated with Folic Acid] results in decreased expression of TSPAN8 mRNA (PMID 22206623)
- [Methionine deficiency co-treated with Choline deficiency co-treated with Folic Acid deficiency] results in increased expression of TSPAN8 mRNA (PMID 20938992)
- Folic Acid inhibits the reaction [1,2-Dimethylhydrazine results in increased expression of TSPO mRNA] (PMID 22206623)
- [1,2-Dimethylhydrazine co-treated with Folic Acid] results in decreased expression of TSPYL1 mRNA (PMID 22206623)
- [Methionine deficiency co-treated with Choline deficiency co-treated with Folic Acid deficiency] results in decreased methylation of TSPYL1 gene (PMID 20938992)
- Folic Acid inhibits the reaction [1,2-Dimethylhydrazine results in decreased expression of TSPYL2 mRNA] (PMID 22206623)
- Folic Acid inhibits the reaction [1,2-Dimethylhydrazine results in increased expression of TSPYL3 mRNA] (PMID 22206623)
- [Methionine deficiency co-treated with Choline deficiency co-treated with Folic Acid deficiency] results in increased expression of TSPYL3 mRNA (PMID 20938992)
- [1,2-Dimethylhydrazine co-treated with Folic Acid] results in increased expression of TSPYL4 mRNA (PMID 22206623)
- [Methionine deficiency co-treated with Choline deficiency co-treated with Folic Acid deficiency] results in increased methylation of TSPYL4 gene (PMID 20938992)
- [1,2-Dimethylhydrazine co-treated with Folic Acid] results in decreased expression of TSSC4 mRNA (PMID 22206623)
- [Folic Acid co-treated with sodium arsenite] results in decreased methylation of TSSC4 mRNA (PMID 22959928)
- [Methionine deficiency co-treated with Choline deficiency co-treated with Folic Acid deficiency] results in decreased expression of TSSK5 mRNA (PMID 20938992)
- [Methionine deficiency co-treated with Choline deficiency co-treated with Folic Acid deficiency] results in increased methylation of and results in decreased expression of TSSK5 (PMID 20938992)
- [Methionine deficiency co-treated with Choline deficiency co-treated with Folic Acid deficiency] results in increased methylation of TSSK5 gene (PMID 20938992)
- [Methionine deficiency co-treated with Choline deficiency co-treated with Folic Acid deficiency] results in increased methylation of TSSK6 gene (PMID 20938992)
